iKS1317 (BioModels BIOMD0000001087): Tyrosine metabolism
Organism: an unnamed organism
7 reactions and 11 genes.
The model assigns no subsystems; reactions are grouped by the KEGG pathway of their KEGG reaction, so a group may be only a fragment of its pathway.

1. succinate-semialdehyde dehydrogenase (NADP), EC 1.2.1.16, 1.2.1.79
   H2O + NADP+ + Succinic semialdehyde => 2 H+ + NADPH + Succinate  (cytoplasm)
   Genes: gabD1 [SCO1204] or gabD2 [SCO4780] or SCO7035

2. tyrosine transaminase, EC 2.6.1.9
   2-Oxoglutarate + L-Tyrosine <=> 3-(4-Hydroxyphenyl)pyruvate + L-Glutamate  (cytoplasm)
   Genes: SCI39.06 [SCO1859] or SCO2053 or SCO3944 or SCO4645 or SCH10.36 [SCO3658]

3. 4-Hydroxyphenylpyruvate:oxygen oxidoreductase, EC 1.13.11.27
   3-(4-Hydroxyphenyl)pyruvate + O2 => CO2 + Homogentisate  (cytoplasm)
   Genes: SCE19A.27c [SCO2927]

4. Homogentisate:oxygen 1,2-oxidoreductase (decyclizing), EC 1.13.11.5
   Homogentisate + O2 => 4-Maleylacetoacetate + H+  (cytoplasm)
   Genes: SCO1715

5. maleylacetoacetate isomerase, EC 5.2.1.2
   4-Maleylacetoacetate => 4-Fumarylacetoacetate  (cytoplasm)

6. fumarylacetoacetase, EC 3.7.1.2
   4-Fumarylacetoacetate + H2O => Acetoacetate + Fumarate + H+  (cytoplasm)
   Genes: SCD16A.03 [SCO4580]

7. Succinate-semialdehyde dehydrogenase (NAD(P)+), EC 1.2.1.16
   H2O + NAD+ + Succinic semialdehyde => 2 H+ + NADH + Succinate  (cytoplasm)
   Genes: gabD1 [SCO1204] or gabD2 [SCO4780] or SCO7035